RILPL2: innate immunity interactions
Curated in InnateDB. Organism: Homo sapiens.

RILPL2 physically associates with RILPL2 (physical association). pull down, epithelial cell, embryonic kidney cell line, PMID 16189514; affinity chromatography technology, PMID 16189514